MNXR156986: Exchange of Lysopc A C26:1 (Delta 5)

Reaction: Lysopc A C26:1 (Delta 5) [side 1] = Lysopc A C26:1 (Delta 5) [side 2]
Mass and charge balanced. Transport between compartments.

The same reaction in each source database:
- BiGG EX_pcholn261_hs_e (Exchange of Lysopc A C26:1 (Delta 5)): Lysopc A C26:1 (Delta 5) [model boundary] = Lysopc A C26:1 (Delta 5) [extracellular]
- BiGG PCHOLN261_HSte (Transport of Lysopc A C26:1 (Delta 5)): Lysopc A C26:1 (Delta 5) [cytosol] = Lysopc A C26:1 (Delta 5) [extracellular]
